L-tryptophan degradation X (mammalian, via tryptamine)

Organisms with evidence: Sus scrofa, Camptotheca acuminata, Homo sapiens, Ophiorrhiza pumila, Catharanthus roseus, Psilocybe cubensis, Rattus norvegicus
Source: MetaCyc
The source copy stores no step order; order and directions below are inferred from shared metabolites.

Reactions in order:
1. L-tryptophan + H+ => tryptamine + CO2 (EC 4.1.1.28, 4.1.1.105; AROMATIC-L-AMINO-ACID-DECARBOXYLASE-RXN)
   enzyme: tryptophan decarboxylase, gene not recorded; cofactors: pyridoxal 5'-phosphate; inhibited by iodoacetate, borohydride, phenylhydrazine, Hg2+, hydrogen cyanide
   enzyme: L-tryptophan decarboxylase [Sus scrofa], encoded by DDC (P80041); cofactors: pyridoxal 5'-phosphate; inhibited by carbidopa
   enzyme: tryptophan decarboxylase [Camptotheca acuminata], encoded by tdc1 (P93082), tdc2 (P93083)
   enzyme: L-tryptophan decarboxylase, gene not recorded; cofactors: pyridoxal 5'-phosphate; inhibited by tryptamine
   enzyme: L-tryptophan decarboxylase [Homo sapiens], encoded by DDC (P20711); cofactors: pyridoxal 5'-phosphate
   enzyme: L-tryptophan decarboxylase, gene not recorded
   enzyme: tryptophan decarboxylase [Ophiorrhiza pumila], encoded by tdc (Q8H0D7)
   enzyme: tryptophan decarboxylase [Catharanthus roseus], encoded by TDC (P17770); cofactors: pyridoxal 5'-phosphate; inhibited by tryptamine (competitive), D-tryptophan (noncompetitive), p-chloromercuribenzoate
   enzyme: tryptophan decarboxylase [Psilocybe cubensis], encoded by psiD
2. tryptamine + H2O + oxygen => ammonium + (indol-3-yl)acetaldehyde + hydrogen peroxide (EC 1.4.3.4; RXN-1401)
   enzyme: tryptamine oxidase [Rattus norvegicus], encoded by Maoa (P21396); cofactors: FAD; inhibited by clorgyline (irreversible)
3. indole-3-ethanol + NADP+ <=> H+ + NADPH + (indol-3-yl)acetaldehyde (EC 1.1.1.2, 1.1.1.191; 1.1.1.191-RXN)
   enzyme: indole acetaldehyde reductase, gene not recorded
4. (indol-3-yl)acetaldehyde + NAD+ + H2O => (indol-3-yl)acetate + NADH + 2 H+ (EC 1.2.1.3; RXN-10715)
   enzyme: indole acetaldehyde dehydrogenase [Homo sapiens], encoded by ALDH3A2 (P51648); located in peroxisomal membrane, endoplasmic reticulum
   follows step 2

Genes (8): DDC, tdc1, tdc, TDC, tdc2, psiD, Maoa, ALDH3A2

Identifier: PWY-6307
Pathway class: L-tryptophan Degradation
Expected taxonomic range: Mammalia
Key reactions: indole acetaldehyde reductase; indole acetaldehyde dehydrogenase; tryptophan decarboxylase
